Equation: lactate + 2 reduced [2Fe-2S]-[ferredoxin] + 2 NAD(+) = 2 oxidized [2Fe-2S]-[ferredoxin] + pyruvate + 2 NADH
Participants:
- lactate: CHEBI:24996; formula C3H5O3, charge -1; SMILES CC(O)C(=O)[O-]
- 2 x reduced [2Fe-2S]-[ferredoxin]: GENERIC:10001; reactive part [2Fe-2S](1+) (CHEBI:33738)
- 2 x NAD(+) [NAD(1−)]: CHEBI:57540; formula C21H26N7O14P2, charge -1; SMILES NC(=O)c1ccc[n+]([C@@H]2O[C@H](COP(=O)([O-])OP(=O)([O-])OC[C@H]3O[C@@H](n4cnc5c(N)ncnc54)[C@H](O)[C@@H]3O)[C@@H](O)[C@H]2O)c1
- 2 x oxidized [2Fe-2S]-[ferredoxin]: GENERIC:10000; reactive part [2Fe-2S](2+) (CHEBI:33737)
- 2 x NADH [NADH(2−)]: CHEBI:57945; formula C21H27N7O14P2, charge -2; SMILES NC(=O)C1=CN([C@@H]2O[C@H](COP(=O)([O-])OP(=O)([O-])OC[C@H]3O[C@@H](n4cnc5c(N)ncnc54)[C@H](O)[C@@H]3O)[C@@H](O)[C@H]2O)C=CC1
- pyruvate: CHEBI:15361; formula C3H3O3, charge -1; SMILES CC(=O)C(=O)[O-]
Reaction SMILES (left to right): CC(O)C(=O)[O-].S1[Fe]S[Fe+]1.S1[Fe]S[Fe+]1.NC(=O)C1=CC=C[N+]([C@@H]2O[C@H](COP(=O)([O-])OP(=O)([O-])OC[C@H]3O[C@@H](N4C=NC5=C4N=CN=C5N)[C@H](O)[C@@H]3O)[C@@H](O)[C@H]2O)=C1.NC(=O)C1=CC=C[N+]([C@@H]2O[C@H](COP(=O)([O-])OP(=O)([O-])OC[C@H]3O[C@@H](N4C=NC5=C4N=CN=C5N)[C@H](O)[C@@H]3O)[C@@H](O)[C@H]2O)=C1>>S1[Fe+]S[Fe+]1.S1[Fe+]S[Fe+]1.CC(=O)C(=O)[O-].NC(=O)C1=CN([C@@H]2O[C@H](COP(=O)([O-])OP(=O)([O-])OC[C@H]3O[C@@H](N4C=NC5=C4N=CN=C5N)[C@H](O)[C@@H]3O)[C@@H](O)[C@H]2O)C=CC1.NC(=O)C1=CN([C@@H]2O[C@H](COP(=O)([O-])OP(=O)([O-])OC[C@H]3O[C@@H](N4C=NC5=C4N=CN=C5N)[C@H](O)[C@@H]3O)[C@@H](O)[C@H]2O)C=CC1
Status: approved, chemically balanced.

Enzymes curated in Swiss-Prot (3 proteins, 1 organisms):
- Acetobacterium woodii (strain ATCC 29683 / DSM 1030 / JCM 2381 / KCTC 1655 / WB1): lctB (H6LBB0; experimental; PMID:24762045); lctC (H6LBB1; experimental; PMID:24762045); lctD (H6LBS1; experimental; PMID:24762045)

Literature: PMID:24762045

Enzyme classification: EC 1.1.1.436, lactate dehydrogenase (NAD(+),ferredoxin)
Cross-references: MetaCyc RXN-16836; KEGG R11676
Rhea entry RHEA:46964.
